Possible Homo sapiens genes, matched automatically to the figure's text: H2AX, ATM, ATR, MIR421, MDM2, CDC25A, CDK4, CDK2

Caption: G1/S cell cycle checkpoint activation in response to radiation-induced DNA damage. IR induces DNA DSBs. ATM and ATR are recruited to sites of DNA damage, but ATM is specific for DSBs. ATM activates several down-stream mediators by phosphorylation, including H2AX, p53, and the CHK proteins, typically CHK2. Activated CHK2 phosphorylates CDC25A, targeting it for degradation. In the absence of CDC25A, Cyclin E and CDK2 are impaired, resulting in cell cycle arrest. CHK2 is also capable of activating p53 by phosphorylation. Concurrently, activated p53 is unable to bind to MDM2 (indicated by dotted line), leading to its accumulation. Accumulation of p53 stimulates p21 expression. p21 binds to both cyclin/CDK complexes and inhibits them from promoting progression through the cell cycle. miRNAs regulate almost every member of this checkpoint. Bold miRNAs indicate multiple targets within the pathway. Underlined miRNA families are seen throughout the DDR. Dotted arrow indicates limited secondary activation of ATR in response to DSBs. ATM, ataxia telangiectasia mutated; ATR, ataxia telangiectasia and Rad3 related; CDK, cyclin-dependent kinase.
Paper: microRNAs in Cancer Cell Response to Ionizing Radiation. Jennifer R. Czochor, et al. Antioxid Redox Signal. 2014 Jul 10;21(2):293-312. PMC4066235, F4
Pathway figure: microRNAs in Cancer Cell Response to Ionizing Radiation
